# Cutin
KEGG compound C07299

## Reactions
  Cutin + H2O <=> Cutin monomer (R05793, EC 3.1.1.74)

## Cross-references
  PubChem: 9507
  ChEBI: 23417
